HNRNPR: innate immunity interactions
Curated in InnateDB. Organism: Homo sapiens.

EED interacts with HNRNPR (physical association). anti bait coimmunoprecipitation, epithelial cell, prostate gland, PMID 24457600; affinity chromatography technology, PMID 24457600
RNF2 interacts with HNRNPR (physical association). anti bait coimmunoprecipitation, epithelial cell, prostate gland, PMID 24457600; affinity chromatography technology, PMID 24457600